ITGA9-ITGB1-ADAM3 complex
Organism: Mammalia
Source: CORUM 5.0

Subunits:
Adam3
ITGA9
ITGB1